# KDR-MMP14-SRC complex

Organism: Homo sapiens
Source: CORUM
Cell line: MCF-7 cells
Purification: anti bait coimmunoprecipitation
Reference: PMID 21062896

MT1-MMP is in a complex with active Src and VEGFR-2 (KDR) and complex formation induces the phosphorylation of Akt and mTOR, ultimately leading to increased transcription of VEGF-A.

Subunits (3):
- MMP14 (matrix metallopeptidase 14): Matrix metalloproteinase-14
- KDR (kinase insert domain receptor): Vascular endothelial growth factor receptor 2
- SRC (SRC proto-oncogene, non-receptor tyrosine kinase): Proto-oncogene tyrosine-protein kinase Src

Synonyms: VEGFR2-SRC-MT1-MMP complex
Functions: regulation of gene expression; regulation of vascular endothelial growth factor receptor signaling pathway; regulation of angiogenesis
Drugs: The clinically approved drugs both, dasatinib and bosutinib, are Src/Abl kinase inhibitor drugs and induce anti-inflammatory macrophages by inhibiting the salt-inducible kinases (PMID: 24692691; 25351958). Dasatinib potently inhibits the proliferation of many Triple-negative breast cancer (TNBC) cell lines. Bosutinib reduced the efficacy of Dasatinib in triple-negative breast cancer cell lines (PMID: 24692691).
